Reaction: D-glucuronate (MNXM1105765) + H(+) (MNXM1) = D-Glucurono-6,2-lactone (MNXM726221) + H2O (WATER)
Mass and charge balanced.

The same reaction in each source database:
- KEGG: D-Glucurono-6,2-lactone + H2O <=> D-Glucuronate

Names: D-glucurono-6,2-lactone lactonohydrolase; uronolactonase
EC numbers: 3.1.1.19 (uronolactonase)
Source identifiers: KEGG R01484
MetaNetX MNXR147341
